Pathway figure: Summary of the regulation network of Ids in heart development is shown
Paper: Inhibitor of DNA binding in heart development and cardiovascular diseases. Wenyu Hu, et al. Cell Commun Signal. 2019;17:51. PMC6534900, Fig. 3
Possible Homo sapiens genes, matched automatically to the figure's text: WNT5A, WNT3A, BMPR1A, SMAD1, SMAD4, MYCN, ACVR1B, FOXA2, EVX1, MESP1, TBX5, SMARCD3, ISL1, KDR, GATA4, SMAD5

Caption: A summary of the regulation network of Ids in heart development is shown. In cardiogenesis, Ids play an important role by regulating the transcription and expression of a variety of key cardiac factors and these regulatory functions are regulated by various signalling pathways and transcription factors. As direct downstream targets of the BMP-Smad signalling pathway, Ids are also regulated by Wnt and IGF signalling pathways. Tbx5 and Nkx2.5, two cardiac transcription factors, also regulate Id to mediate the specification of ventricular myocytes into the ventricular conduction system lineage
